MNXR171981: reaction in the MetaNetX namespace

Reaction: 1,2,3-(4Z,7Z,10Z,13Z,16Z,19Z-docosahexaenoyl)-glycerol (MNXM1094921) + H2O (WATER) = 1,2-di-(4Z,7Z,10Z,13Z,16Z,19Z-docosahexaenoyl)-glycerol (MNXM1409481) + H(+) (MNXM1) + (4Z,7Z,10Z,13Z,16Z,19Z)-docosahexaenoate (MNXM7161)
Mass and charge balanced.
Compounds:
- 1,2,3-(4Z,7Z,10Z,13Z,16Z,19Z-docosahexaenoyl)-glycerol (MNXM1094921; chebi:147311), C69H98O6, charge 0, SMILES CC/C=C\C/C=C\C/C=C\C/C=C\C/C=C\C/C=C\CCC(=O)OCC(COC(=O)CC/C=C\C/C=C\C/C=C\C/C=C\C/C=C\C/C=C\CC)OC(=O)CC/C=C\C/C=C\C/C=C\C/C=C\C/C=C\C/C=C\CC
- H2O (WATER; mnx:WATER), H2O, charge 0, SMILES [H]O[H]
- 1,2-di-(4Z,7Z,10Z,13Z,16Z,19Z-docosahexaenoyl)-glycerol (MNXM1409481; chebi:228170), C47H68O5, charge 0, SMILES CC/C=C\C/C=C\C/C=C\C/C=C\C/C=C\C/C=C\CCC(=O)OCC(CO)OC(=O)CC/C=C\C/C=C\C/C=C\C/C=C\C/C=C\C/C=C\CC
- H(+) (MNXM1; mnx:PROTON), H, charge 1, SMILES [H+]
- (4Z,7Z,10Z,13Z,16Z,19Z)-docosahexaenoate (MNXM7161; chebi:77016), C22H31O2, charge -1, SMILES CC/C=C\C/C=C\C/C=C\C/C=C\C/C=C\C/C=C\CCC(=O)[O-]

The same reaction in each source database:
- Rhea 63436: 1,2,3-(4Z,7Z,10Z,13Z,16Z,19Z-docosahexaenoyl)-glycerol + H2O = 1,2-di-(4Z,7Z,10Z,13Z,16Z,19Z-docosahexaenoyl)-glycerol + (4Z,7Z,10Z,13Z,16Z,19Z)-docosahexaenoate + H(+)
